phenazine-1-carboxylic acid (cpd17083) in ModelSEED biochemistry

formula C13H7N2O2, charge -1; SMILES O=C([O-])c1cccc2nc3ccccc3nc12; InChIKey JGCSKOVQDXEQHI-UHFFFAOYSA-M

Synonyms: 1-phenazinecarboxylic acid; phenazine-1-carboxylate; phenazine-1-carboxylate(1-)

MetaCyc CPD-9522; ChEBI 62248

Formed in:
- 2 trans-2,3-dihydro-3-hydroxyanthranilic acid => 2 H2O + CO2 + 7 H+ + phenazine-1-carboxylic acid (rxn13885)
- H2O [inside] + ATP [inside] + phenazine-1-carboxylic acid [inside] => ADP [inside] + Phosphate [inside] + H+ [inside] + phenazine-1-carboxylic acid [outside] (rxn18867, EC 3.6.3.44)
- 2 Acceptor + (1R)-1,2,10,10a-tetrahydrophenazine-1-carboxylate <=> phenazine-1-carboxylic acid + 2 Donor-H2 (rxn22317)
- O2 + 5,10-dihydro-phenazine-1-carboxylate => H2O2 + phenazine-1-carboxylic acid (rxn44877)
Consumed in:
- NADH + O2 + 2 H+ + phenazine-1-carboxylic acid => H2O + NAD + CO2 + 1-hydroxyphenazine (rxn13787, EC 1.14.13.218)
- S-Adenosyl-L-methionine + H+ + phenazine-1-carboxylic acid <=> S-Adenosyl-homocysteine + 5-methylphenazine-1-carboxylic acid betaine (rxn13798)
- H2O + ATP + L-Glutamine + phenazine-1-carboxylic acid <=> PPi + AMP + L-Glutamate + H+ + phenazine-1-carboxamide (rxn13890)
- S-Adenosyl-L-methionine + phenazine-1-carboxylic acid <=> S-Adenosyl-homocysteine + 5-methyl-phenazine-1-carboxylate (rxn22219, EC 2.1.1.-, 2.1.1.327)
- O2 + H+ + phenazine-1-carboxylic acid + NADH-P-OR-NOP <=> H2O + 1-phenazinecarboxylic acid, 2-hydroxy + NAD-P-OR-NOP (rxn25342)
- NADPH + O2 + H+ + phenazine-1-carboxylic acid => H2O + NADP + 1-phenazinecarboxylic acid, 2-hydroxy (rxn37404)
- NADH + O2 + H+ + phenazine-1-carboxylic acid => H2O + NAD + 1-phenazinecarboxylic acid, 2-hydroxy (rxn37405)